magt1 (ZFIN:ZDB-GENE-030131-3667)
GO-CAM causal activity model. Organism: Danio rerio.

Annotated activities:
- magt1 acts causally upstream of or within magnesium ion transport [genetic interaction: PMID 19717468]